Candidate Homo sapiens genes, from OCR of the figure and alias matching: TGFA, CCND1, EPO

Caption: Figure created by the authors using BioRender.com (BioRender Inc., Toronto, ON, Canada). This is an original figure and has not been reproduced from any external source.VHL, von Hippel-Lindau; HIF, hypoxia-inducible factor
Paper: Belzutifan in Von Hippel-Lindau Syndrome and Renal Cell Carcinoma: Mechanisms, Clinical Evidence, and Future Directions. Alexander Muacevic, et al. Cureus. 2026 May 16;18(5). PMC13268215, F1
Pathway figure: The VHL/HIF pathway under normoxic and hypoxic conditions and mechanism of HIF-2A inhibition by belzutifan
